Pathway: tetrahydrofolate biosynthesis
Organism: Toxoplasma gondii

Class: Cofactor biosynthesis

Sub-pathway: 5,6,7,8-tetrahydrofolate from 7,8-dihydrofolate
Step 1 of 1: Bifunctional dihydrofolate reductase-thymidylate synthase, UniProt Q07422, EC 1.5.1.3, 2.1.1.45
  (6S)-5,6,7,8-tetrahydrofolate + NADP(+) = 7,8-dihydrofolate + NADPH + H(+) [RHEA:15009]
  dUMP + (6R)-5,10-methylene-5,6,7,8-tetrahydrofolate = 7,8-dihydrofolate + dTMP [RHEA:12104]
  Function: Bifunctional enzyme. Involved in de novo dTMP biosynthesis. Key enzyme in folate metabolism. Catalyzes an essential reaction for de novo glycine and purine synthesis, DNA precursor synthesis, and for the conversion of dUMP to dTMP (By similarity).
